BIRC5: pathway-derived functional interactions
Reactome functional interaction network. Organism: Homo sapiens.

BIRC5 acts on [activation, same complex, shared input] KIF2C.
BIRC5 acts on [activation] KIF23, RACGAP1.
BIRC5 acts on and is acted on by [activation, same complex, shared input] CENPA.
BIRC5 is acted on by [activation, same complex, shared input] BUB1.
BIRC5 is acted on by [activation] ITGB1, KIF20A, PEBP1.
BIRC5 is acted on by [catalysis, same complex, shared input] NUP107, NUP133, NUP160, NUP37, NUP43, NUP85, NUP98, PLK1, RANBP2, RANGAP1, SEH1L.
BIRC5 is acted on by [catalysis, shared input] UBE2I.
BIRC5 is acted on by [catalysis] AAAS, CCNB1, CCNB2, CDK1, ESPL1, NDC1, NUP153, NUP155, NUP188, NUP205, NUP210, NUP214, NUP35, NUP42, NUP50, NUP54, NUP58, NUP62, NUP88, NUP93, PIAS3, POM121, POM121C, RAE1, TPR.
BIRC5 is acted on by [expression control] STAT3, TP53.
BIRC5 is functionally linked, without direction, to [catalysis, inhibition] CUL9, RBX1.
BIRC5 is functionally linked, without direction, to [same complex, same reaction, shared input] CDC42, DIAPH2.
BIRC5 is functionally linked, without direction, to [same complex, shared input] AHCTF1, AURKA, AURKB, B9D2, BUB1B, BUB3, CDC20, CDCA5, CDCA8, CENPC, CENPE, CENPF, CENPH, CENPI, CENPK, CENPL, CENPM, CENPN, CENPO, CENPP, CENPQ, CENPS, CENPT, CENPU, CKAP5, CLASP1, CLASP2, CLIP1, CUL3, DSN1, DYNC1H1, DYNC1I1, DYNC1I2, DYNC1LI1, DYNC1LI2, DYNLL1, DYNLL2, EML4, ERCC6L, EVI5, INCENP, ITGB3BP, KIF18A, KIF2A, KIF2B, KLHL13, KLHL9, KNL1, KNTC1, MAD1L1, MAD2L1, MAPRE1, MIS12, NDC80, NDE1, NDEL1, NSL1, NUDC, NUF2, PAFAH1B1, PDS5A, PDS5B, PMF1, PPP1CC, RAD21, RASA1, RCC2, RPS27, SEC13, SGO1, SGO2, SKA1, SKA2, SMC1A, SMC3, SPC24, SPC25, SPDL1, STAG1, STAG2, TAOK1, WAPL, XPO1, ZW10, ZWILCH, ZWINT.
BIRC5 is functionally linked, without direction, to [shared input] PSMA3, RPS27A, SUMO2, SUMO3, UBA52, UBB, UBC.
BIRC5 is inhibited by (-) [inhibition] CCDC8, CUL7, OBSL1.